terbutylazine
Rattus norvegicus, Comparative Toxicogenomics Database, MeSH C037565

Interactions in context:
- [bitertanol co-treated with propiconazole co-treated with cypermethrin co-treated with Malathion co-treated with terbutylazine] results in increased expression of CYP19A1 mRNA (PMID 23954766)

Effects on cell and tissue processes:
- [prothioconazole co-treated with terbutylazine co-treated with bitertanol co-treated with cypermethrin co-treated with Malathion] inhibits the reaction [Triiodothyronine results in increased cell population proliferation], in Pituitary Gland, Cell Line, Tumor (PMID 25684042)
- [prothioconazole co-treated with terbutylazine co-treated with bitertanol co-treated with cypermethrin co-treated with Malathion] results in increased cell population proliferation, in Pituitary Gland, Cell Line, Tumor (PMID 25684042)
- [prothioconazole co-treated with terbutylazine co-treated with cypermethrin co-treated with Malathion] promotes the reaction [Triiodothyronine results in increased cell population proliferation], in Pituitary Gland, Cell Line, Tumor (PMID 25684042)
- [prothioconazole co-treated with terbutylazine co-treated with cypermethrin co-treated with Malathion] results in increased cell population proliferation, in Pituitary Gland, Cell Line, Tumor (PMID 25684042)
- terbutylazine results in increased cell population proliferation, in Pituitary Gland, Cell Line, Tumor (PMID 25684042)
- [[Ampicillin co-treated with Neomycin co-treated with Gentamicins co-treated with Metronidazole co-treated with Vancomycin] results in increased positive regulation of intestinal absorption] which results in increased uptake of terbutylazine, in Intestines (PMID 30545405)
- [Ampicillin results in increased positive regulation of intestinal absorption] which results in increased uptake of terbutylazine, in Intestines (PMID 30545405)
- [[Ketoconazole co-treated with Cimetidine co-treated with Propafenone co-treated with Fluoxetine] results in decreased xenobiotic metabolic process] which results in decreased metabolism of terbutylazine, in Microsomes, Liver (PMID 30545405)
